EC 4.2.3.225: cattleyene synthase

Reaction catalysed:
- (2E,6E,10E)-geranylgeranyl diphosphate = cattleyene + diphosphate
Comments:
- A diterpene synthase isolated from the bacterium Streptantibioticus cattleyicolor.
Class: Lyases (EC 4.-.-.-) > Carbon-oxygen lyases (EC 4.2.-.-) > Acting on phosphates (EC 4.2.3.-)
Rhea reactions: (2E,6E,10E)-geranylgeranyl diphosphate = cattleyene + diphosphate (RHEA:78987)
Cofactors recorded on its proteins: Mg(2+) (1)
Pathways recorded on its proteins:
- Secondary metabolite biosynthesis; terpenoid biosynthesis (1)

Swiss-Prot proteins (1 in 1 organisms):
- Streptantibioticus cattleyicolor (strain ATCC 35852 / DSM 46488 / JCM 4925 / NBRC 14057 / NRRL 8057) (Streptomyces cattleya): SCATT_p16530 (F8JK18)
